CDK4, CDK6/cyclin-D1 Complex Inhibition and Radiotherapy for Cancer Control: A Role for Autophagy
CDK4, CDK6/cyclin-D1 Complex Inhibition and Radiotherapy for Cancer Control: A Role for Autophagy. Valerio Nardone, et al. Int J Mol Sci. 2021 Aug;22(16):8391. PMC8395054, F3

A simplified overview of the role of autophagy and Beclin-1 in CCND1 degradation, as a possible mechanism actionable for G 1/S cell cycle arrest in cancer. Radiation and chemotherapy are also considered in this domain. Some steps of the pathway are indicated, as shown in different tumors. A: Ubiquitation in CCND1 levels is achievable by gamma irradiation []. B: Ubiquitin–proteasome system and autophagy functionally cooperate with one another for protein homeostasis []. C: Autophagy is induced in response to environmental stress resulting in abnormal or degraded proteins []. Beclin-1 (encoded by the BECN1 gene) is an autophagy protein, which has a critical role in the autophagy machinery. LC3 is a protein of the late autophagy pathway, necessary for autophagosome, biogenesis, and is used as an autophagy marker. D: Mammalian target of rapamycin (mTOR) inhibitors (everolimus [], rapamycin [,], amiodarone []) activate autophagy, also concurrently with radiation or temozolomide chemotherapy []. E: The autophagosome engulfs degraded proteins [], subsequently digested via its fusion with lysosomes. CCND1 colocalizes with Beclin-1 in the cytoplasm [] after cancer therapy and this suggests its autophagy degradation. F and G: CCND1 degradation deactivates the formation of the CCND1/CDK4 and CDK6 complex, thus activating the Rb1-dependent onco-suppressive pathway [] and hampering cell cycle progression [,]. In gray: an alternative pathway of CCND1 degradation is through the ubiquitin–proteasome mechanism (UPD). Active mTOR complex 1 (mTORC1) inhibits both UPD and autophagy (dashed lines). PI3K, phosphatidylinositol 3-kinase. Image copyright © 2021, The American Physiological Society [].

Automatic matches of the figure's words to Homo sapiens gene names (unchecked): IGF1, CCND1, RB1
